Izonsteride (USAN/INN)
KEGG drug D04646

Properties
* Formula: C24H26N2OS2
* Exact mass: 422.1487
* Mol weight: 422.61

Efficacy
* Antineoplastic, 5alpha-Reductase inhibitor

Targets
* SRD5A1
* SRD5A2

Pathways of the targets
* Steroid hormone biosynthesis (hsa00140)

Classification
* Target-based classification of drugs > Enzymes > Oxidoreductases (EC1) > Dehydrogenases > SRD5A1
* Target-based classification of drugs > Enzymes > Oxidoreductases (EC1) > Dehydrogenases > SRD5A2

Comment
* Treatment of prostate cancer
* Human type I and II isoforms of 5alpha-reductase inhibitor

Cross-references
* CAS: 176975-26-1
* PubChem: 47206489
* ChEBI: 177393
* LigandBox: D04646
